Organism: Homo sapiens

Receptors in cell-cell communication lists:
FFAR4 (Free fatty acid receptor 4): listed by MetaLinksDB; metabolite binding; score 900
PPARD (Peroxisome proliferator-activated receptor delta): listed by MetaLinksDB; metabolite binding; score 315
SLC27A5 (Long-chain fatty acid transport protein 5): listed by MEBOCOST; metabolite transporter

Ligand: gamma-Linolenic acid